A KEGG ortholog group

Reactions catalysed:
- 2 Menaquinol + Oxygen + n H+ <=> 2 Menaquinone + 2 H2O + n H+ (R09492)

Pathways:
- Oxidative phosphorylation (map00190)
- Metabolic pathways (map01100)

Modules:
- Cytochrome aa3-600 menaquinol oxidase (M00416)

Functional classification:
- Enzymes > 7. Translocases > 7.1  Catalysing the translocation of protons > 7.1.1  Linked to oxidoreductase reactions > 7.1.1.5  menaquinol oxidase (H+-transporting)

This ortholog is cytochrome aa3-600 menaquinol oxidase subunit II.
KEGG ortholog K02826
Symbol: qoxA
EC: 7.1.1.5

Genes in model organisms:
- Bacillus subtilis subsp. subtilis 168: qoxA

Cross-references:
- COG: COG1622
- GO: 0016676
- TC: 3.D.4.1

References:
- Lemma E et al. Properties of the menaquinol oxidase (Qox) and of qox deletion mutants of Bacillus subtilis. Arch Microbiol 163:432-8 (1995) PMID:7575098
